CALML3: pathway-derived functional interactions
Reactome functional interaction network. Organism: Homo sapiens.

- CALML3 acts on [catalysis] GRK1.